A KEGG ortholog group

Functional classification:
* KEGG Orthology (KO) > Not Included in Pathway or Brite > Unclassified: metabolism > Enzymes with EC numbers
* Enzymes > 4. Lyases > 4.2  Carbon-oxygen lyases > 4.2.1  Hydro-lyases > 4.2.1.157  (R)-2-hydroxyisocaproyl-CoA dehydratase

The ortholog described above: (R)-2-hydroxyisocaproyl-CoA dehydratase alpha subunit
KEGG ortholog K20025
Symbol: hadB
EC: 4.2.1.157

Cross-references:
* COG: COG1775

References:
* Kim J et al. 2-Hydroxyisocaproyl-CoA dehydratase and its activator from Clostridium difficile. FEBS J 272:550-61 (2005) doi:10.1111/j.1742-4658.2004.04498.x
